Reaction: Dihydrosirohydrochlorin (MNXM1372005) + Co(2+) (MNXM90960) = 4 H(+) (MNXM1) + cobalt-dihydrosirohydrochlorin (MNXM499659)
Mass and charge balanced.

The same reaction in each source database:
- BiGG: 2 H+ + Cobalt-precorrin-2 = Co2+ + Dihydrosirohydrochlorin
- BiGG: 3 H+ + Cobalt-precorrin-2 = Co2+ + Dihydrosirohydrochlorin

Names: Sirohydrochlorin cobaltochelatase; sirohydrochlorin cobaltochelatase
EC numbers: 4.99.1.3 (sirohydrochlorin cobaltochelatase)
Source identifiers: BiGG DSCLCOCH, BiGG SHCHCC
MetaNetX MNXR153405
